Copper
Ovis aries, Comparative Toxicogenomics Database, MeSH D003300

Copper affects the expression of protein:
- CTSD, FTL, HSP27, IDH1, PRDX3, RBP4 (PMID 17192175)

Copper results in increased degradation of protein:
- PRNP (PMID 16640559)

Interactions in context:
- Copper binds to and affects the folding of PRNP protein polymorphism (PMID 16777497)
- [Copper binds to PRNP protein polymorphism] which binds to thioflavin T (PMID 16777497)
- Phosphatidylinositols promotes the reaction [Copper results in increased degradation of PRNP protein] (PMID 16640559)
- PRNP protein results in increased reduction of Copper (PMID 16640559)

Effects on cell and tissue processes:
- Copper results in decreased carbonate dehydratase activity, in Blood (PMID 29984873)
